MNXR204679: reaction in the MetaNetX namespace

Reaction: (2E)-hexadecenoyl-CoA (MNXM1104633) + 4 H(+) (MNXM1) + H2O (WATER) = (S)-3-Hydroxyhexadecanoyl-CoA (MNXM1364271)
Mass and charge balanced.
Compounds:
- (2E)-hexadecenoyl-CoA (MNXM1104633; chebi:61526), C37H60N7O17P3S, charge -4, SMILES CCCCCCCCCCCCC/C=C/C(=O)SCCNC(=O)CCNC(=O)[C@H](O)C(C)(C)COP(=O)([O-])OP(=O)([O-])OC[C@H]1O[C@@H](N2C=NC3=C2N=CN=C3N)[C@H](O)[C@@H]1OP(=O)([O-])[O-]
- H(+) (MNXM1; mnx:PROTON), H, charge 1, SMILES [H+]
- H2O (WATER; mnx:WATER), H2O, charge 0, SMILES [H]O[H]
- (S)-3-Hydroxyhexadecanoyl-CoA (MNXM1364271; hmdb:HMDB0003932), C37H66N7O18P3S, charge 0, SMILES CCCCCCCCCCCCC[C@H](O)CC(=O)SCCNC(=O)CCNC(=O)C(O)C(C)(C)COP(=O)(O)OP(=O)(O)OC[C@H]1O[C@@H](N2C=NC3=C2N=CN=C3N)[C@H](O)[C@@H]1OP(=O)(O)O

The same reaction in each source database:
- VMH ECOAH7: (S)-3-Hydroxyhexadecanoyl-CoA => Water + trans-Hexadec-2-enoyl-CoA
